(3R)-3-amino-4-phenylbutan-2-one-[NRPS-pcp] (cpd26826) in ModelSEED biochemistry

formula C23H36N4O9PR2S, charge 1; SMILES *[NH2+][C@@H](COP(=O)([O-])OCC(C)(C)[C@@H](O)C(=O)NCCC(=O)NCCSC(=O)[C@H]([NH3+])Cc1ccccc1)C(*)=O

Synonyms: D-Phenylalanyl-Acps; D-phenylalanyl-[NRPS-pcp]; D-phenylalanyl-[gramicidin-S synthetase]

MetaCyc D-Phenylalanyl-Acps

Formed in:
- ATP + L-Phenylalanine + NRPS-PCP-Proteins <=> PPi + AMP + (3R)-3-amino-4-phenylbutan-2-one-[NRPS-pcp] (rxn25764)
- ATP + L-Phenylalanine + ACP <=> PPi + AMP + (3R)-3-amino-4-phenylbutan-2-one-[NRPS-pcp] (rxn48359)
Consumed in:
- 4 ATP + Ornithine + L-Leucine + L-Proline + L-Valine + (3R)-3-amino-4-phenylbutan-2-one-[NRPS-pcp] <=> 4 PPi + 4 AMP + 4 H+ + 5-amino-2-(2-{[1-(2-amino-3-phenylpropanoyl)pyrrolidin-2-yl]formamido}-3-methylbutanamido)-N-(5-methyl-2-oxohexan-3-yl)pentanamide-[acp] (rxn25765)